Curated chemical-gene interactions, Comparative Toxicogenomics Database
Organism: Rattus norvegicus

The compound binds to protein:
- Htr1b (PMID 11888550)

Compound: Metergoline (MeSH D008711)
